Id4 (MGI:MGI:99414)
Organism: Mus musculus
Type: Gene Ontology causal activity model

Annotated activities:
- Id4 has RNA polymerase II-specific DNA-binding transcription factor binding; input Hey2 [physical interaction: PMID 20628571]
- Id4 acts causally upstream of or within positive regulation of cell population proliferation [mutant phenotype: PMID 15469968, PMID 15882580]
- Id4 acts causally upstream of or within G1/S transition of mitotic cell cycle (occurs in cerebral cortex) [mutant phenotype: PMID 15469968]
- Id4 acts causally upstream of or within negative regulation of transcription by RNA polymerase II (input Ugt8a) [direct assay: PMID 16862533]
- Id4 acts causally upstream of or within positive regulation of transcription by RNA polymerase II [genetic interaction: PMID 20628571]
- Id4 acts causally upstream of or within brain development (results in development of telencephalon) [mutant phenotype: PMID 15469968]
- Id4 acts causally upstream of or within intracellular protein localization (occurs in corpus callosum; occurs in oligodendrocyte; primary input Mbp) [mutant phenotype: PMID 16862533]
- Id4 acts causally upstream of or within fat cell differentiation (results in acquisition of features of fibroblast) [mutant phenotype: PMID 20460371]
- Id4 acts causally upstream of or within cerebral cortex neuron differentiation (occurs in cerebral cortex) [mutant phenotype: PMID 15469968]
- Id4 acts causally upstream of or within negative regulation of neuron differentiation (occurs in cerebral cortex) [mutant phenotype: PMID 15882580]
- Id4 acts causally upstream of or within negative regulation of astrocyte differentiation [genetic interaction: PMID 15882580]
- Id4 acts causally upstream of or within prostate gland morphogenesis [mutant phenotype: PMID 23786676]
- Id4 acts causally upstream of or within osteoblast differentiation (occurs in bone; results in acquisition of features of osteoblast) [mutant phenotype: PMID 20628571]
- Id4 acts causally upstream of or within prostate gland stromal morphogenesis [mutant phenotype: PMID 23786676]
- Id4 acts causally upstream of or within central nervous system myelination (occurs in brain subventricular zone) [mutant phenotype: PMID 16862533]
- Id4 acts causally upstream of or within seminal vesicle morphogenesis [mutant phenotype: PMID 23786676]
- Id4 acts causally upstream of or within prostate gland epithelium morphogenesis [mutant phenotype: PMID 23786676]
- Id4 acts causally upstream of or within negative regulation of transcription by RNA polymerase II (input Mbp) [direct assay: PMID 16862533]
- Id4 acts causally upstream of or within neuroblast proliferation (occurs in cerebral cortex; acts on population of neuroblast (sensu Vertebrata)) [mutant phenotype: PMID 15882580]
- Id4 acts causally upstream of or within negative regulation of fat cell differentiation [mutant phenotype: PMID 20628571]
- Id4 acts causally upstream of or within negative regulation of oligodendrocyte differentiation [mutant phenotype: PMID 16862533]
- Id4 acts causally upstream of or within positive regulation of gene expression [mutant phenotype: PMID 23786676]
- Id4 acts causally upstream of or within hippocampus development [mutant phenotype: PMID 15469968]
- Id4 has protein binding; input Larp6 [physical interaction: PMID 19096764]
Other statements:
- Id4 (located in cytoplasm (part of sciatic nerve; part of myelinating Schwann cell)) [direct assay: PMID 9418957]
- Id4 (located in nucleus (part of immature Schwann cell; part of sciatic nerve)) [direct assay: PMID 9418957]
- Id4 (located in nucleus) [direct assay: PMID 23786676]